brassinolide biosynthesis II (part 1 of 2)

Organism: Arabidopsis thaliana
Source: AraCyc PMN 17

Identifier: PWY-2582
Pathway class: Brassinosteroid Biosynthesis
Part of: superpathway of C28 brassinosteroid biosynthesis
Linked pathways: 6-deoxotyphasterol -> brassinolide biosynthesis I
References: PMID 10377996, 12376657, 17138693, 15012241, 16460510, 22822057, 30363110

Summary:
Supporting evidence for this pathway in Arabidopsis thaliana col: This pathway is on the list of Accept-If-Predicted Pathways (AIPP) generated for the COMET project, which includes pathways that are present widely throughout the plant kingdom. The AIPP list contains pathways that are automatically accepted if they are predicted for any plant species database. However, AIPP pathways are not automatically imported into databases if they are not predicted by the Pathologic program. Summary from MetaCyc: Brassinosteroids are steroidal phytohormones that regulate various important physiological and developmental processes, such as cell elongation and division, pollen fertility, photomorphogenesis, differentiation of vascular elements, and stress resistance [PMID 15012241]. Brassinosteroids, which have structural similarity to ecdysone, the molting hormone of insects, are C27, C28 and C29 steroids depending on their C-24 alkyl substituents. More than 70 free, naturally occurring brassinosteroids have been identified in plants. The C28 brassinosteroid brassinolide (BL) is the most biologically active and together with its C28 congeners is distributed widely in the plant kingdom [PMID 15012241]. The biosynthesis pathway of brassinolide was initially elucidated using cultured Catharanthus roseus cells. Extensive metabolic studies suggested that brassinosteroids biosynthesis occurs along a metabolic grid where broad substrate specificities of the participating enzymes allow metabolite flow via multiple pathways, depending on the order in which the enzymes act. Two such pathways, named the early and late C-6 oxidation pathways, were the first to be described [PMID 9121728, 10982435, 14502988] (see brassinolide biosynthesis I). A third route, named the early C-22 oxidation branch (depicted here) was also demonstrated [PMID 12376657]. The existence of this alternative biosynthesis branch has been postulated from the study of the Arabidopsis thaliana sax1 (CYP90A1) and det2 (DET2) mutants. The sax1 phenotype could be rescued by application of synthetic (22S)-22-hydroxy-campest-4-en-3-one and (22S)-22-hydroxy-5α-campestan-3-one, compounds that were later detected in planta [PMID 12376657, 11489171]. This complementation could also occur in the dark, suggesting that the C22α-hydroxy pathway is active in dark conditions [PMID 10377996]. The Arabidopsis CYP90B1 gene, which encodes a steroid 22α-hydroxylase, was subsequently cloned [PMID 11319239, 11489171], as were the CYP90C1 and CYP90D1 genes, which encode redundantly functioning (22S)-22-hydroxysteroid 23-monooxygenases [PMID 17138693]. In vitro kinetic analysis of CYP90B1 showed that campesterol is its major substrate (the catalytic efficiency (Kcat/Km) for campesterol was 325 times higher than that for campestanol [PMID 16460510]), suggesting that the C-22 hydroxylation branch is the main route of brassinosteroid biosynthesis in plants (at least in Arabidopsis) [PMID 16460510]. This conclusion was supported by a later study that performed detailed kinetic analysis of CYP90A1 and DET2 [PMID 22822057]. As of 2021, several reaction steps remain unelucidated: the enzymes forming campest-4-en-3-one from campesterol, the 3-dehydrogenase converting (5α)-campestan-3-one to campestanol, the C-6 oxidation step of campestanol, EC 1.14.14.M54, and EC 1.1.99.M2 [PMID 30363110].

Reactions in order (part 1 of 2):
1. campesterol => campest-4-en-3β-ol (EC 5.3.3.1; RXN-709)
   enzyme: Δ5-3-ketosteroid isomerase, gene not recorded
   enzyme: Δ5-Δ4-isomerase, gene not recorded; evidence: PMID 10398719, 10550629. Note: Enzymes that catalyze the conversion from 3β-hydroxyl-Δ5,6-steroids to 3-oxo-Δ4,5-steroids have been reported in bacteria and mammals. In bacteria, 3β-hydroxysteroid dehydrogenase and Δ5,6-Δ4,5-isomerase exist as two separate proteins. In mammals, however, both enzymatic activities appear to reside within a single Δ5-3βHSD protein (3β-hydroxysteroid dehydrogenase/Δ5-Δ4-isomerase) [PMID 2243100, 1944309, 2050270]. In plants, campest-4-en-3β-ol has been identified as a metabolite of campesterol in det2 mutant plants as well as detected as an endogenous sterol in Arabidopsis and C.roseus [PMID 10398719]. Moreover the same study showed that campest-4-en-3β-ol was readily converted into campest-4-en-3-one. This suggests that, in plants, the conversion of campesterol into campest-4-en-3-one occurs via a first step of isomerization of Δ5,6 to Δ4,5 (Δ5,6-Δ4,5-isomerase) followed by the dehydrogenation of the 3β-hydroxy-Δ5,6 intermediate (3β-hydroxysteroid dehydrogenase). Important note: it has also been postulated that in plants this conversion may also be catalyzed by a single Δ5-3βHSD as is the case in mammals. Several proteins homologous to the mammalian Δ5-3βHSD have been identified in plants [PMID 10550629]. A Δ5-3βHSD from Digitalis lanata was shown to have 3β-hydroxysteroid dehydrogenase activity (studied from the conversion of pregnenolone into isoprogesterone) but maybe lacking the isomerase activity [PMID 10550629]. At the time of this review this enzyme has not been purified.
2. campest-4-en-3β-ol + NAD+ => campest-4-en-3-one + NADH + H+ (EC 1.1.1.357; RXN-710)
   enzyme: 3β-hydroxylsteroid dehydrogenase, gene not recorded; evidence: PMID 15286289
   enzyme: 3β-hydroxysteroid dehydrogenase, gene not recorded; evidence: PMID 10398719, 10550629. Note: Enzymes that catalyze the conversion from 3β-hydroxyl-Δ5,6-steroids to 3-oxo-Δ4,5-steroids have been reported in bacteria and mammals. In bacteria, 3β-hydroxysteroid dehydrogenase and Δ5,6-Δ4,5-isomerase exist as two separate proteins. In mammals, however, both enzymatic activities appear to reside within a single Δ5-3βHSD protein (3β-hydroxysteroid dehydrogenase/Δ5-Δ4-isomerase) [PMID 2243100, 1944309, 2050270]. In plants, campest-4-en-3β-ol has been identified as a metabolite of campesterol in det2 mutant plants as well as detected as an endogenous sterol in Arabidopsis and C.roseus [PMID 10398719]. Moreover the same study showed that campest-4-en-3β-ol was readily converted into campest-4-en-3-one. This suggests that, in plants, the conversion of campesterol into campest-4-en-3-one occurs via a first step of isomerization of Δ5,6 to Δ4,5 (Δ5,6-Δ4,5-isomerase) followed by the dehydrogenation of the 3β-hydroxy-Δ5,6 intermediate (3β-hydroxysteroid dehydrogenase). Important note: it has also been postulated that in plants this conversion may also be catalyzed by a single Δ5-3βHSD as is the case in mammals. Several proteins homologous to the mammalian Δ5-3βHSD have been identified in plants [PMID 10550629]. A Δ5-3βHSD from Digitalis lanata was shown to have 3β-hydroxysteroid dehydrogenase activity (studied from the conversion of pregnenolone into isoprogesterone) but maybe lacking the isomerase activity [PMID 10550629]. At the time of this review no enzyme catalyzing this reaction has been purified.
3. H+ + campest-4-en-3-one + NADPH => (5α)-campestan-3-one + NADP+ (EC 1.3.1.22; RXN-711)
   enzyme: campest-4-en-3-one,NADPH:steroid 5α-reductase, encoded by DET2 (AT2G38050); evidence: PMID 12324600, 10398719. Note: The DET2 [PMID 12324600] enzyme plays a role in brassinosteroid biosynthesis [PMID 10398719].
   enzyme: (24R)-24-methylcholest-4-en-3-one 5α-reductase, encoded by DET2 (AT2G38050); evidence: PMID 12324600, 10398719. Note: The DET2 [PMID 12324600] enzyme plays a role in brassinosteroid biosynthesis [PMID 10398719].
4. (5α)-campestan-3-one + a reduced electron acceptor => campestanol + an oxidized electron acceptor (EC 1.1; RXN-712)
   no enzyme is linked to this step in the database
5. campestanol + dioxygen + a reduced [NADPH-hemoprotein reductase] => 6-deoxocathasterone + H2O + an oxidized [NADPH-hemoprotein reductase] (EC 1.14.14.178; RXN-773)
   enzyme: campestanol 22α-hydroxylase, encoded by CYP90B1 (AT3G50660); evidence: PMID 16460510, 11489171, 11319239, 12350224. Note: In Arabidopsis DWF4 encodes a cytochrome P450 monooxygenases described as a steroid 22α hydroxylase [PMID 11489171]. The phenotype of Arabidopsis dwf4 mutant plants, shown to accumulate 22α-hydroxylated precursors, is rescued by feeding of 22α-hydroxylated brassinosteroids to the mutant plants. Similarly, the ectopic overexpression of the DWF4 cDNA [PMID 11489171] increases the levels of 22α-hydroxylated brassinosteroids. Brassinazole, a triazole-type brassinosteroid biosynthesis inhibitor inducing dwarfism in various plant species, was shown to inhibit hydroxylation of brassinosteroids at position C-22 by binding the DWF4 protein. Key notes on the enzyme: Addition of brassinazole to the E.coli-expressed recombinant DWF4 protein induced a type II absorbance shift of the heme Soret band from 416 to 421 nm, indicating that the triazole group of brassinazole directly coordinates with the heme iron of DWF4. The dissociation constant Kd for brassinazole is 1.05 μM [PMID 11319239]. Similarly, the triazole-type fungicide triadimefon was shown to induce a brassinosteroid-deficient phenotype and to bind the DWF4 protein (Kd=2.5 μM) [PMID 12350224]. In both experiments, the recombinant DWF4 proteins was unable to catalyze the conversion of campesterol to its hydroxylated form. The lack of electron-transport system (NADPH-cytochrome P450 reductase, cytochrome b5, NADH- cytochrome b5 reductase) in E.coli was postulated to be the cause of this observation [PMID 12350224, 11319239]. In a recent report, however, the gene was reported to have been expressed in E. coli from which it was partially purified [PMID 16460510]. The recombinant protein was able to catalyze the hydroxylation of a variety of C27, C28 and C29 sterols: cholesterol (C27) was the best substrate, followed by campesterol (C28), while sitosterol (C29) was a poor substrate [PMID 16460510].
6. 6-deoxocathasterone + dioxygen + a reduced [NADPH-hemoprotein reductase] => 6-deoxoteasterone + H2O + an oxidized [NADPH-hemoprotein reductase] (EC 1.14.14.147; RXN-774)
   enzyme: 3-epi-6-deoxocathasterone 23-monooxygenase, encoded by CYP90D1 (AT3G13730); evidence: PMID 17138693. Note: CYP90C1 and CYP90D1 were found to be brassinosteroid (BR) C-23 hydroxylases involved in BR biosynthesis. They are functional redundant. Double mutants displayed the characteristic BR-deficient dwarf phenotype which was not seen in neither of the single mutants. CYP90C1 and CYP90D1 were expressed in insect cells, respectively. The recombinant proteins in the microsomal fractions were assayed for substrate specificities and enzyme activities. CYP90C1 and 90D1 exhibited similar enzyme kinetics in the in vitro assays. Both enzymes had much higher activities with substrates 3-epi-6-deoxocathasterone, (22S,24R)-22-hydroxy-5alpha-ergostan-3-one, and (22S,24R)-22-hydroxyergost-4-en-3-one. On the other hand, (22S)-22-hydroxycampesterol and 6-deoxocathasterone were poor substrates. Between the two enzymes, CYP90D1 had lower substrate Kms and higher enzyme efficiencies as measured by Kcat/Km.
   enzyme: 3-epi-6-deoxocathasterone 23-monooxygenase, encoded by CYP90C1 (AT4G36380); evidence: PMID 17138693, 15703058. Note: Two Arabidopsis mutant lines (null alleles) rot3-1 and rot3-4 could only be rescued by exogenous application of castasterone or brassinolide. Moreover, these lines accumulate two brassinolide intermediates: typhasterol and 6-deoxotyphasterol [PMID 15703058]. It was therefore postulated that the product of this gene is likely to be involved in the conversion of TY to CS and 6-deoxo-TY to 6-deoxo-CS. CYP90C1 and CYP90D1 were later found to be brassinosteroid (BR) C-23 hydroxylases involved in BR biosynthesis [PMID 17138693]. They are functional redundant. Double mutants displayed the characteristic BR-deficient dwarf phenotype which was not seen in neither of the single mutants. CYP90C1 and CYP90D1 were expressed in insect cells, respectively. The recombinant proteins in the microsomal fractions were assayed for substrate specificities and enzyme activities. CYP90C1 and 90D1 exhibited similar enzyme kinetics in the in vitro assays. Both enzymes had much higher activities with substrates 3-epi-6-deoxocathasterone, (22S,24R)-22-hydroxy-5alpha-ergostan-3-one, and (22S,24R)-22-hydroxyergost-4-en-3-one. On the other hand, (22S)-22-hydroxycampesterol and 6-deoxocathasterone were poor substrates. Between the two enzymes, CYP90D1 had lower substrate Kms and higher enzyme efficiencies as measured by Kcat/Km.
   enzyme: 6-deoxocathasterone hydroxylase, encoded by CYP90A1 (AT5G05690); evidence: PMID 8612270
7. 6-deoxoteasterone + dioxygen + a reduced [NADPH-hemoprotein reductase] => 3-dehydro-6-deoxoteasterone + H2O + an oxidized [NADPH-hemoprotein reductase] (EC 1.14.19.79; RXN-775)
   enzyme: 3beta,22alpha-dihydroxysteroid 3-dehydrogenase, encoded by CYP90A1 (AT5G05690); evidence: PMID 8612270
8. campesterol + dioxygen + a reduced [NADPH-hemoprotein reductase] => (22S)-22-hydroxycampesterol + H2O + an oxidized [NADPH-hemoprotein reductase] (EC 1.14.14.178; RXN-4225)
   enzyme: campesterol 22α-hydroxylase, encoded by CYP90B1 (AT3G50660); evidence: PMID 16460510, 11489171, 11319239, 12350224. Note: In Arabidopsis DWF4 encodes a cytochrome P450 monooxygenases described as a steroid 22α hydroxylase [PMID 11489171]. The phenotype of Arabidopsis dwf4 mutant plants, shown to accumulate 22α-hydroxylated precursors, is rescued by feeding of 22α-hydroxylated brassinosteroids to the mutant plants. Similarly, the ectopic overexpression of the DWF4 cDNA [PMID 11489171] increases the levels of 22α-hydroxylated brassinosteroids. Brassinazole, a triazole-type brassinosteroid biosynthesis inhibitor inducing dwarfism in various plant species, was shown to inhibit hydroxylation of brassinosteroids at position C-22 by binding the DWF4 protein. Key notes on the enzyme: Addition of brassinazole to the E.coli-expressed recombinant DWF4 protein induced a type II absorbance shift of the heme Soret band from 416 to 421 nm, indicating that the triazole group of brassinazole directly coordinates with the heme iron of DWF4. The dissociation constant Kd for brassinazole is 1.05 μM [PMID 11319239]. Similarly, the triazole-type fungicide triadimefon was shown to induce a brassinosteroid-deficient phenotype and to bind the DWF4 protein (Kd=2.5 μM) [PMID 12350224]. In both experiments, the recombinant DWF4 proteins was unable to catalyze the conversion of campesterol to its hydroxylated form. The lack of electron-transport system (NADPH-cytochrome P450 reductase, cytochrome b5, NADH- cytochrome b5 reductase) in E.coli was postulated to be the cause of this observation [PMID 12350224, 11319239]. In a recent report, however, the gene was reported to have been expressed in E. coli from which it was partially purified [PMID 16460510]. The recombinant protein was able to catalyze the hydroxylation of a variety of C27, C28 and C29 sterols: cholesterol (C27) was the best substrate, followed by campesterol (C28), while sitosterol (C29) was a poor substrate [PMID 16460510].
9. (22S)-22-hydroxycampesterol + dioxygen + a reduced [NADPH-hemoprotein reductase] => (22S)-22-hydroxy-campest-4-en-3-one + H2O + an oxidized [NADPH-hemoprotein reductase] (EC 1.14.19.79; RXN-4226)
   enzyme: 3β-hydroxysteroid dehydrogenase/Δ5-Δ4-isomerase, encoded by SAX1; evidence: PMID 10377996. Note: The Arabidopsis sax1 mutant was shown to be restored to wild type by exogenous application of 22α-hydroxy-campest-4-en-3-one whereas 22α-hydroxycampesterol failed to rescue the mutant phenotype. The protein encoded by SAX1 is therefore thought to be involved in the conversion of 3β-hydroxyl-Δ5,6 precursors to 3-oxo-Δ4,5 steroids (3β-hydroxysteroid dehydrogenase/Δ5-Δ4-isomerase). It is however important to note that, in plants, the conversion of 3β-hydroxyl-Δ5,6 precursors to 3-oxo-Δ4,5 steroids is thought to require two enzymes (see brassinosteroid biosynthesis I, conversion of campesterol to campest-4-en-3-one). It is therefore possible that the protein encoded by SAX1 may only perform one of these two activities. This enzyme has not yet been purified [PMID 10377996].
   enzyme: 3beta,22alpha-dihydroxysteroid 3-dehydrogenase, encoded by CYP90A1 (AT5G05690); evidence: PMID 8612270
10. H+ + (22S)-22-hydroxy-campest-4-en-3-one + NADPH => (22S)-22-hydroxy-5α-campestan-3-one + NADP+ (EC 1.3.1.22; RXN-4229)
   enzyme: 3-oxo-5α-steroid 4-dehydrogenase, encoded by DET2 (AT2G38050); evidence: PMID 12324600, 10398719. Note: The DET2 [PMID 12324600] enzyme plays a role in brassinosteroid biosynthesis [PMID 10398719].
11. (22S)-22-hydroxy-5α-campestan-3-one + dioxygen + a reduced [NADPH-hemoprotein reductase] => 3-dehydro-6-deoxoteasterone + an oxidized [NADPH-hemoprotein reductase] + H2O (EC 1.14.14.147; RXN-11101)
   enzyme: (22S)-22-hydroxy-5alpha-campestan-3-one C-23 hydroxylase, encoded by CYP90D1 (AT3G13730); evidence: PMID 17138693. Note: CYP90C1 and CYP90D1 were found to be brassinosteroid (BR) C-23 hydroxylases involved in BR biosynthesis. They are functional redundant. Double mutants displayed the characteristic BR-deficient dwarf phenotype which was not seen in neither of the single mutants. CYP90C1 and CYP90D1 were expressed in insect cells, respectively. The recombinant proteins in the microsomal fractions were assayed for substrate specificities and enzyme activities. CYP90C1 and 90D1 exhibited similar enzyme kinetics in the in vitro assays. Both enzymes had much higher activities with substrates 3-epi-6-deoxocathasterone, (22S,24R)-22-hydroxy-5alpha-ergostan-3-one, and (22S,24R)-22-hydroxyergost-4-en-3-one. On the other hand, (22S)-22-hydroxycampesterol and 6-deoxocathasterone were poor substrates. Between the two enzymes, CYP90D1 had lower substrate Kms and higher enzyme efficiencies as measured by Kcat/Km.
   enzyme: (22S)-22-hydroxy-5alpha-campestan-3-one C-23 hydroxylase, encoded by CYP90C1 (AT4G36380); evidence: PMID 17138693, 15703058. Note: Two Arabidopsis mutant lines (null alleles) rot3-1 and rot3-4 could only be rescued by exogenous application of castasterone or brassinolide. Moreover, these lines accumulate two brassinolide intermediates: typhasterol and 6-deoxotyphasterol [PMID 15703058]. It was therefore postulated that the product of this gene is likely to be involved in the conversion of TY to CS and 6-deoxo-TY to 6-deoxo-CS. CYP90C1 and CYP90D1 were later found to be brassinosteroid (BR) C-23 hydroxylases involved in BR biosynthesis [PMID 17138693]. They are functional redundant. Double mutants displayed the characteristic BR-deficient dwarf phenotype which was not seen in neither of the single mutants. CYP90C1 and CYP90D1 were expressed in insect cells, respectively. The recombinant proteins in the microsomal fractions were assayed for substrate specificities and enzyme activities. CYP90C1 and 90D1 exhibited similar enzyme kinetics in the in vitro assays. Both enzymes had much higher activities with substrates 3-epi-6-deoxocathasterone, (22S,24R)-22-hydroxy-5alpha-ergostan-3-one, and (22S,24R)-22-hydroxyergost-4-en-3-one. On the other hand, (22S)-22-hydroxycampesterol and 6-deoxocathasterone were poor substrates. Between the two enzymes, CYP90D1 had lower substrate Kms and higher enzyme efficiencies as measured by Kcat/Km.
   enzyme: 3beta,22alpha-dihydroxysteroid 3-dehydrogenase, encoded by CYP90A1 (AT5G05690); evidence: PMID 8612270
